Possible Homo sapiens genes, matched automatically to the figure's text: PTEN, PDK1, MTOR

Caption: Mechanisms of activation of PI3K/Akt signaling in adaptive versus maladaptive hypertrophy. In adaptive hypertrophy, binding of growth factors to their cognate receptors triggers translocation of the PI3K isoform p110α to the cell membrane, a process triggered by the interaction of the p85 subunit of PI3K with specific tyrosine phosphorylated residues in the growth factor receptor. p110α then phosphorylates phosphatidylinositols in the membrane at the 3′ position of the inositol ring. The pleckstrin homology (PH) domains of both Akt and its activator, PDK1, associate with the 3′ phosphorylated lipids, allowing PDK1 to activate Akt. Full activation of Akt requires phosphorylation by a second kinase, PDK2 (not shown), that may be the DNA-dependent protein kinase (DNA-PK). Activation of Akt then leads to activation of mTOR, a central regulator of protein synthesis, via its effects on both ribosome biogenesis and activation of the protein translation machinery. Akt also phosphorylates and inhibits a kinase, GSK-3 (of which there are 2 isoforms, α and β). Since GSK-3 inhibits a key component of the protein translation machinery, as well as a number of transcription factors believed to play roles in the induction of the hypertrophic program of gene expression, inhibition of GSK-3 promotes both protein synthesis and gene transcription. Maladaptive hypertrophy, triggered by neurohormonal mediators and biomechanical stress, also activates Akt, but the mechanism involves activation of heterotrimeric G-protein–coupled receptors coupled to the G-protein family Gq/G11. The PI3K isoform p110γ associates with the βγ subunits of Gq and phosphorylates membrane phosphatidylinositols, which leads to the recruitment of PDK1 and Akt. Maladaptive hypertrophy also recruits alternative pathways to activation of mTOR and Akt. Also shown is the phosphatase, PTEN, which, by dephosphorylating the 3′ position of phosphatidylinositol trisphosphate (PIP3), shuts off signaling down the pathway.
Paper: Protein kinase cascades in the regulation of cardiac hypertrophy. Gerald W. Dorn, et al. J Clin Invest. 2005 Mar 1;115(3):527-537. PMC1052008, Figure 1
Pathway figure: Activation of PI3K/Akt signaling in adaptive versus maladaptive hypertrophy
